Glucose metabolism through the glycolytic and pentose phosphate pathways: regulation by PKB/Akt
The insulin receptor family in the heart: new light on old insights. Angela Clerk, et al. Biosci Rep. 2022 Jul 29;42(7):BSR20221212. PMC9297685, F2

PKB/Akt phosphorylates RabGAPs (AS160/Tbc1d4, Tbc1d1) to prevent their inhibitory action (red type), increasing translocation of vesicles containing the glucose transporter GLUT4 to the membrane (blue arrow). This increases glucose uptake into the cell. Hexokinase II (HKII) converts glucose to glucose 6-phosphate (G6P). It is tethered to the mitochondrial membrane, interacting with the voltage-dependent anion channel (VDAC), allowing it to access ATP directly from the mitochondria, and facilitating direct transfer of ADP back into the mitochondria. HKII expression and activity is increased by PKB/Akt signalling (blue type) increasing production of G6P. Glycolysis (centre). G6P is converted to fructose 6-phosphate which is then converted to fructose 1,6-bisphosphate by phosphofructokinase (PFK) in the rate-limiting step of the pathway. Fructose 6-phosphate interconversion with fructose 2,6-bisphosphate is performed by the cardiac isoform of phosphofructokinase 2 (PFKB2), an enzyme with dual kinase (K) and phosphatase (P) activity. PKB/Akt phosphorylates and inhibits the phosphatase activity, resulting in accumulation of fructose 2,6-bisphosphate, an allosteric activator of PFK. This increases glycolytic flux to produce pyruvate for oxidative phosphorylation in the mitochondria. If oxidative phosphorylation is insufficient to manage additional pyruvate, pyruvate is converted to lactate by lactate dehydrogenase (LDH). This causes acidification and excess lactate is exported from the cell. Pentose phosphate pathway (left section). G6P is converted to 6-phospho-gluconolactone by G6P dehydrogenase (G6PDH), relying on production of G6P that is increased by PKB/Akt signalling. This reaction produces NADPH, required to reduce oxidised glutathione (GSSG) to GSH. GSH is a critical antioxidant in the cell, scavenging reactive oxygen species (ROS). 6-phospho-gluconolactone can be returned to the glycolytic pathway via further oxidative and non-oxidative reactions.
